AOF2-AR complex

Organism: Homo sapiens

Subunits
Lysine-specific histone demethylase 1A (KDM1A, UniProt O60341), EC 1.-.-.-. Histone demethylase that demethylates both 'Lys-4' (H3K4me) and 'Lys-9' (H3K9me) of histone H3, thereby acting as a coactivator or a corepressor, depending on the context. Acts by oxidizing the substrate by FAD to generate the corresponding imine that is subsequently hydrolyzed. Acts as a corepressor by mediating demethylation of H3K4me, a specific tag for epigenetic transcriptional activation. Demethylates both mono- (H3K4me1) and di-methylated (H3K4me2) H3K4me. May play a role in the repression of neuronal genes. Alone, it is unable to demethylate H3K4me on nucleosomes and requires the presence of RCOR1/CoREST to achieve such activity. Also acts as a coactivator of androgen receptor (ANDR)-dependent transcription, by being recruited to ANDR target genes and mediating demethylation of H3K9me, a specific tag for epigenetic transcriptional repression. The presence of PRKCB in ANDR-containing complexes, which mediates phosphorylation of 'Thr- 6' of histone H3 (H3T6ph), a specific tag that prevents demethylation H3K4me, prevents H3K4me demethylase activity of KDM1A. Demethylates di-methylated 'Lys-370' of p53/TP53 which prevents interaction of p53/TP53 with TP53BP1 and represses p53/TP53-mediated transcriptional activation. Demethylates and stabilizes the DNA methylase DNMT1. Required for gastrulation during embryogenesis
Androgen receptor (AR, UniProt P10275). Steroid hormone receptors are ligand-activated transcription factors that regulate eukaryotic gene expression and affect cellular proliferation and differentiation in target tissues. Transcription factor activity is modulated by bound coactivator and corepressor proteins. Transcription activation is down-regulated by NR0B2. Activated, but not phosphorylated, by HIPK3